EC 4.1.1.58: orsellinate decarboxylase

Other names: orsellinate carboxy-lyase
Class: Lyases (EC 4.-.-.-) > Carbon-carbon lyases (EC 4.1.-.-) > Carboxy-lyases (EC 4.1.1.-)
Reaction catalysed:
- orsellinate + H(+) = orcinol + CO2
Rhea reactions: orsellinate + H(+) = orcinol + CO2 (RHEA:16733)

Swiss-Prot proteins (1 in 1 organisms):
- Arthrobacter sp: oad (P0DY76)
